Leishmaniasis, Visceral
Organism: Homo sapiens
Source: DisGeNet, disease

Members (13):
1. CRP, CSF2, CXCL8, HLA-DQA1, HLA-DRB1, HMOX1, IFNG, IL10, IL10RA, IL1B, IL6, SLC11A1, TNF